Pathway: 7-cyano-7-deazaguanine biosynthesis
Organism: Escherichia coli (strain UTI89 / UPEC)

Class: Purine metabolism

Member: 7-cyano-7-deazaguanine synthase, gene queC (UTI89_C0472), UniProt Q1RF91, EC 6.3.4.20
  7-carboxy-7-carbaguanine + NH4(+) + 2 ATP => 7-cyano-7-carbaguanine + 2 AMP + 2 diphosphate + 2 H(+) [RHEA:27982]
  7-carboxy-7-carbaguanine + ATP + H(+) => 7-carboxyadenylyl-7-carbaguanine + diphosphate [RHEA:85175]
  7-carboxyadenylyl-7-carbaguanine + NH4(+) => 7-amido-7-carbaguanine + AMP + 2 H(+) [RHEA:85179]
  7-amido-7-carbaguanine + ATP => 7-iminomethyladenylyl-7-carbaguanine + diphosphate [RHEA:85183]
  7-iminomethyladenylyl-7-carbaguanine => 7-cyano-7-carbaguanine + AMP + H(+) [RHEA:85187]
  Cofactors: Zn(2+)
  Evidence for the pathway: by sequence model
